Candidate Homo sapiens genes, from OCR of the figure and alias matching: OGT

Caption: UDP-GlcNAc is synthesized from glucose via the hexose biosynthetic pathway (HBP), which also requires glutamine, acetyl-CoA and uridine from protein, lipid, and nucleotide metabolism respectively. Attachment of O-GlcNAc to proteins is catalyzed by O-GlcNAc transferase (OGT), and the removal catalyzed by O-GlcNAcase (OGA).
Paper: O-GlcNAcylation and neurodegeneration. Willayat Y Wani, et al. Brain Res Bull. ;133:80-87. PMC5292095, Fig.1
Pathway figure: O-GlcNAcylation and neurodegeneration
